# NAD-dependent protein deacetylase sirtuin 5
KEGG ortholog K11415
Symbol: SIRT5, SIR2L5
EC: 2.3.1.286

## Reactions catalysed
* NAD+ + Histone N6-acetyl-L-lysine + H2O <=> Nicotinamide + Histone-L-lysine + O-Acetyl-ADP-ribose + H+ (R10633)
* NAD+ + Protein N6-acetyl-L-lysine + H2O <=> Nicotinamide + Protein lysine + O-Acetyl-ADP-ribose + H+ (R10634)

## Pathways
* Nicotinate and nicotinamide metabolism (map00760)
* Metabolic pathways (map01100)

## Functional classification
* KEGG Orthology (KO) > Brite Hierarchies > Protein families: genetic information processing > Chromosome and associated proteins
* Enzymes > 2. Transferases > 2.3  Acyltransferases > 2.3.1  Transferring groups other than aminoacyl groups > 2.3.1.286  protein acetyllysine N-acetyltransferase
* Chromosome and associated proteins > Eukaryotic type > Histone modification proteins > HDACs (histone deacetylases) > SIRTs (sirtuins, class III HDACs)

## Genes in model organisms
* Homo sapiens (human): SIRT5
* Mus musculus (house mouse): Sirt5
* Rattus norvegicus (rat): Sirt5
* Danio rerio (zebrafish): LOC100536119, sirt5

## Cross-references
* GO: 0034979

## References
* Saunders LR and Verdin E. Sirtuins: critical regulators at the crossroads between cancer and aging. Oncogene 26:5489-504 (2007) doi:10.1038/sj.onc.1210616
